Olfr347 (MGI:MGI:3030181)
GO-CAM causal activity model. Organism: Mus musculus.

Annotated activities:
- Or1j18 acts causally upstream of or within G protein-coupled receptor signaling pathway [sequence alignment: PMID 14611657]
- Or1j18 acts causally upstream of or within sensory perception of smell [sequence alignment: PMID 14611657]
- Or1j18 has olfactory receptor activity [sequence alignment: PMID 14611657]
Other statements:
- Or1j18 (located in membrane) [sequence alignment: PMID 14611657]